Tango2 (MGI:MGI:101825)
GO-CAM causal activity model. Organism: Mus musculus.

Annotated activities:
- Tango2 has no recorded molecular function [no data found: GO_REF:0000015]
Other statements:
- Tango2 (located in mitochondrion (part of brain)) [direct assay: PMID 18775783]